Caption: Comparison of S. cerevisiae (A) and A. nidulans (B) HOG regulatory pathways.
Paper: Role of the Osmotic Stress Regulatory Pathway in Morphogenesis and Secondary Metabolism in Filamentous Fungi. Rocio Duran, et al. Toxins (Basel). 2010 Apr;2(4):367-381. PMC3153207, F1
Pathway figure: Comparison of S
